Cholestenone (cpd00463) in ModelSEED biochemistry

formula C27H44O, charge 0, mass 384.0; SMILES CC(C)CCC[C@@H](C)[C@H]1CC[C@H]2[C@@H]3CC=C4CC(=O)CC[C@]4(C)[C@H]3CC[C@]12C; InChIKey GGCLNOIGPMGLDB-GYKMGIIDSA-N

Synonyms: 4-Cholesten-3-one; 4-cholesten-3-one; 4-cholestene-3-one; Cholest-4-en-3-one; cholest-4-en-3-one

KEGG C00599; MetaCyc CPD-323; ChEBI 16175

Formed in:
- O2 + Cholesterol => H2O2 + Cholestenone (rxn01064, EC 1.1.3.6)
- NADP + Coprostan-3-one <=> NADPH + H+ + Cholestenone (rxn01900, EC 1.3.1.3)
- NADP + 5alpha-Cholestan-3-one <=> NADPH + H+ + Cholestenone (rxn01901, EC 1.3.1.22)
- NAD + Cholesterol <=> NADH + H+ + Cholestenone (rxn16758, EC 1.1.1.145, 5.3.3.1)
- cholest-5-en-3-one <=> Cholestenone (rxn23109, EC 5.3.3.1)
Consumed in:
- NADH + O2 + H+ + Cholestenone => H2O + NAD + 26-Hydroxycholest-4-en-3-one (rxn16700, EC 1.14.13.141)
- Cholestenone + Acceptor <=> cholest-dien-3-one + Donor-H2 (rxn23107, EC 1.3.99.4)
- NADH + O2 + H+ + Cholestenone => H2O + NAD + 3-oxocholest-4-en-26-ol (rxn23197, EC 1.14.13.141)
- 3 O2 + 5 H+ + Cholestenone + 6 Reduced-ferredoxins <=> 4 H2O + 6 Oxidized-ferredoxins + (25R)-3-oxo-4-cholesten-26-oate (rxn41947, EC 1.14.15.28)
- 3 O2 + 5 H+ + Cholestenone + 6 Reduced-ferredoxins <=> 4 H2O + 3-oxocholest-4-en-26-oate + 6 Oxidized-ferredoxins (rxn46451)
- O2 + 2 H+ + Cholestenone + 2 Reduced-ferredoxins <=> H2O + 3-oxocholest-4-en-26-ol + 2 Oxidized-ferredoxins (rxn47522)
- O2 + 2 H+ + Cholestenone + 2 Reduced-ferredoxins <=> H2O + 2 Oxidized-ferredoxins + (25R)-26-hydroxycholest-4-en-3-one (rxn48335)
- O2 + 2 H+ + Cholestenone + 2 reduced [2Fe-2S]-[ferredoxin] <=> H2O + 3-oxocholest-4-en-26-ol + 2 oxidized [2Fe-2S]-[ferredoxin] (rxn50038)
- O2 + 2 H+ + Cholestenone + 2 reduced [2Fe-2S]-[ferredoxin] <=> H2O + (25R)-26-hydroxycholest-4-en-3-one + 2 oxidized [2Fe-2S]-[ferredoxin] (rxn51824)
- 3 O2 + 5 H+ + Cholestenone + 6 reduced [2Fe-2S]-[ferredoxin] <=> 4 H2O + (25R)-3-oxo-4-cholesten-26-oate + 6 oxidized [2Fe-2S]-[ferredoxin] (rxn52866)
- 3 O2 + 5 H+ + Cholestenone + 6 reduced [2Fe-2S]-[ferredoxin] <=> 4 H2O + 3-oxocholest-4-en-26-oate + 6 oxidized [2Fe-2S]-[ferredoxin] (rxn53173)
- H2O + Cholestenone + Sulfur-Acceptors <=> 2 H+ + Donor-H2 + 25-hydroxycholest-4-en-3-one (rxn55906)
- 3 O2 + Cholestenone + 3 reduced [NADPH--hemoprotein reductase] <=> 4 H2O + 4 H+ + 3-oxocholest-4-en-26-oate + 3 oxidized [NADPH--hemoprotein reductase] (rxn56127)
- H2O + Cholestenone + Acceptor <=> Donor-H2 + 25-hydroxycholest-4-en-3-one (rxn58963)